MNXR156674: L-alanylglycine exchange

Reaction: L-alanylglycine (MNXM1092540) [side 1] = L-alanylglycine (MNXM1092540) [side 2]
Mass and charge balanced. Transport between compartments.
Compounds:
- L-alanylglycine (MNXM1092540; biggM:alagly)

The same reaction in each source database:
- BiGG EX_alagly_e (L-alanylglycine exchange): L-alanylglycine [model boundary] = L-alanylglycine [extracellular]
